L-threonine degradation via propanoate pathway in Salmonella typhimurium (strain LT2 / SGSC1412 / ATCC 700720)

Class: Amino-acid degradation

Sub-pathway: propanoate from L-threonine
Step 1 of 4: L-threonine dehydratase catabolic TdcB, gene tdcB (STM3244), UniProt P11954, EC 4.3.1.19, 4.3.1.17
  L-threonine = 2-oxobutanoate + NH4(+) [RHEA:22108]
  L-serine = pyruvate + NH4(+) [RHEA:19169]
  Cofactors: pyridoxal 5'-phosphate
  Regulation: Each protein molecule can bind up to four molecules of AMP, which act as an allosteric activator to the enzyme. The enzyme is inhibited by alpha-keto acids and other catabolites.
Step 4 of 4: Propionate kinase, gene tdcD (STM3242), UniProt O06961, EC 2.7.2.15
  propanoate + ATP = propanoyl phosphate + ADP [RHEA:23148]
  Cofactors: Mg(2+)
  Function: Catalyzes the conversion of propionyl phosphate and ADP to propionate and ATP. It can also use acetyl phosphate as phosphate group acceptor.
  Evidence for the pathway: by sequence model
